Organism: Clavibacter sepedonicus (Clavibacter michiganensis subsp. sepedonicus)

Sub-pathway: pyruvate from D-glyceraldehyde 3-phosphate
Step 2 of 5: Phosphoglycerate kinase, gene pgk (CMS1987), UniProt B0REJ2, EC 2.7.2.3
  (2R)-3-phosphoglycerate + ATP = (2R)-3-phospho-glyceroyl phosphate + ADP [RHEA:14801]
  Location: Cytoplasm
  Evidence for the pathway: by sequence model
Step 3 of 5: 2,3-bisphosphoglycerate-dependent phosphoglycerate mutase, gene gpmA (CMS2739), UniProt B0RAW4, EC 5.4.2.11
  (2R)-2-phosphoglycerate = (2R)-3-phosphoglycerate [RHEA:15901]
  Function: Catalyzes the interconversion of 2-phosphoglycerate and 3-phosphoglycerate.
  Evidence for the pathway: by sequence model
Step 4 of 5: Enolase, gene eno (CMS2456), UniProt B0RH60, EC 4.2.1.11
  (2R)-2-phosphoglycerate = phosphoenolpyruvate + H2O [RHEA:10164]
  Cofactors: Mg(2+)
  Location: Cytoplasm. Secreted. Cell surface
  Evidence for the pathway: by sequence model

Pathway: glycolysis (carbohydrate degradation) in Clavibacter sepedonicus (Clavibacter michiganensis subsp. sepedonicus).
